Organism: Homo sapiens
Source: CORUM
Cell line: in vitro
Purification: coimmunoprecipitation
Reference: PMID 36261528

Subunits (2):
- RAB5IF (RAB5 interacting factor): GEL complex subunit OPTI
- TMCO1 (transmembrane and coiled-coil domains 1): Calcium load-activated calcium channel

Complex: RAB5IF-TMCO1 complex
According to a model for multipass membrane protein biogenesis, nascent membrane proteins trigger not only PAT complex (CORUM-ID 7781) recruitment but also the NCLN-NOMO1-TMEM147 complex (CORUM-ID 7865) and the RAB5IF-TMCO1 complex.
Synonyms: C20orf24-TMCO1 complex; OPTI-TMCO1 complex
Functions: chaperone-mediated protein folding
